# Myeloperoxidase (MPO, UniProt P05164)

Organism: Homo sapiens
Cofactors: 2 Calcium, 2 Heme
EC: 1.11.2.2
Copies in the complex: 2

## Reactions catalysed
Etoposide catechol + NAD => Etoposide ortho-quinone + NADH

## Function
Part of the host defense system of polymorphonuclear leukocytes. It is responsible for microbicidal activity against a wide range of organisms. In the stimulated PMN, MPO catalyzes the production of hypohalous acids, primarily hypochlorous acid in physiologic situations, and other toxic intermediates that greatly enhance PMN microbicidal activity.